Pathway: D-alanine biosynthesis
Organism: Anoxybacillus flavithermus (strain DSM 21510 / WK1)

Class: Amino-acid biosynthesis

Sub-pathway: D-alanine from L-alanine
Step 1 of 1: Alanine racemase, gene alr (Aflv_0197), UniProt B7GFP5, EC 5.1.1.1
  L-alanine = D-alanine [RHEA:20249]
  Cofactors: pyridoxal 5'-phosphate
  Evidence for the pathway: by sequence model
